Left side:
- O-octanoyl-(R)-carnitine [O-octanoyl-L-carnitine] (inside): CHEBI:18102; formula C15H29NO4, charge 0; SMILES CCCCCCCC(=O)O[C@H](CC(=O)[O-])C[N+](C)(C)C
- (R)-carnitine (outside): CHEBI:16347; formula C7H15NO3, charge 0; SMILES C[N+](C)(C)C[C@H](O)CC(=O)[O-]
Right side:
- O-octanoyl-(R)-carnitine [O-octanoyl-L-carnitine] (outside): CHEBI:18102; formula C15H29NO4, charge 0; SMILES CCCCCCCC(=O)O[C@H](CC(=O)[O-])C[N+](C)(C)C
- (R)-carnitine (inside): CHEBI:16347; formula C7H15NO3, charge 0; SMILES C[N+](C)(C)C[C@H](O)CC(=O)[O-]
Reaction SMILES (left to right): CCCCCCCC(=O)O[C@H](CC(=O)[O-])C[N+](C)(C)C.C[N+](C)(C)C[C@H](O)CC(=O)[O-]>>CCCCCCCC(=O)O[C@H](CC(=O)[O-])C[N+](C)(C)C.C[N+](C)(C)C[C@H](O)CC(=O)[O-]
Status: approved, transport across a membrane, chemically balanced.

Enzymes curated in Swiss-Prot (4 proteins, 4 organisms):
- Rattus norvegicus (Rat): Slc25a20, Mitochondrial carnitine/acylcarnitine carrier protein (P97521; experimental; PMID:9731180)
- Homo sapiens (Human): SLC25A20, Mitochondrial carnitine/acylcarnitine carrier protein (O43772; by similarity)
- Macaca fascicularis (Crab-eating macaque) (Cynomolgus monkey): SLC25A20, Mitochondrial carnitine/acylcarnitine carrier protein (Q8HXY2; by similarity)
- Mus musculus (Mouse): Slc25a20, Mitochondrial carnitine/acylcarnitine carrier protein (Q9Z2Z6; by similarity)

Literature: PMID:9731180

These participants make up RHEA:49920: O-octanoyl-(R)-carnitine(in) + (R)-carnitine(out) = O-octanoyl-(R)-carnitine(out) + (R)-carnitine(in)
Specific form of: an O-acyl-(R)-carnitine(in) + (R)-carnitine(out) = an O-acyl-(R)-carnitine(out) + (R)-carnitine(in) (RHEA:49924)
